PRICKLE1 (Homo sapiens): relations recorded in Comparative Toxicogenomics Database
Pathway Commons computed the links between genes from records about chemicals. Many just mean that two genes share a chemical or a treatment in the cited papers.

PRICKLE1 has its expression controlled by NOG [PMID 27188386]; TGFB1 [PMID 30165855].
PRICKLE1 is affected by 17beta-estradiol [PMID 23019147, 30165855]; 4,4'-sulfonyldiphenol [PMID 31601247]; Aflatoxin B2 alpha [PMID 30157460]; BKM120 [PMID 36139627]; CGP 52608 [PMID 28238834]; FR900359 [PMID 37730182]; S-(1,2-dichlorovinyl)-L-cysteine [PMID 35811015]; acrolein [PMID 32699268, 32845096]; aflatoxin B1 [PMID 20106945, 27153756]; all-trans-retinoic acid [PMID 20488242, 21934132, 33167477]; alpha-pinene [PMID 32699268]; arsenite(3-) [PMID 23974009]; atrazine [PMID 22378314, 25929836]; benzo[a]pyrene [PMID 21569818, 22316170, 27901495]; benzo[a]pyrene diol epoxide I [PMID 20382639]; bisphenol A [PMID 25181051, 25912373, 29275510]; boron molecular entity [PMID 30684454]; butan-1-ol [PMID 29432896]; cisplatin [PMID 19561079, 27392435]; cobalt dichloride [PMID 19320972]; coumarin [PMID 35688186]; cylindrospermopsin [PMID 24921660]; cytarabine [PMID 21198554]; dexamethasone [PMID 25047013]; dorsomorphin [PMID 27188386].
PRICKLE1 is affected by doxorubicin [PMID 29803840]; entinostat [PMID 26272509, 27188386]; ethanol [PMID 29432896]; ethyl methanesulfonate [PMID 23649840]; formaldehyde [PMID 20655997]; isobutanol [PMID 29432896]; lipopolysaccharide [PMID 35811015]; methyl methanesulfonate [PMID 23649840]; nickel atom [PMID 24768652, 25583101]; nickel sulfate [PMID 22714537]; ozone [PMID 32699268, 32845096]; paracetamol [PMID 29067470, 32479839]; phenylmercury acetate [PMID 26272509, 27188386]; potassium chromate [PMID 22714537]; rotenone [PMID 29955902]; sodium arsenite [PMID 22714537]; sotorasib [PMID 36139627]; sulforaphane [PMID 31838189]; sunitinib [PMID 31533062]; temozolomide [PMID 31758290]; torcetrapib [PMID 23228038]; trametinib [PMID 36139627]; triadimefon [PMID 26705709]; trichostatin A [PMID 24935251, 26272509, 27188386]; tunicamycin [PMID 22378314].
PRICKLE1 is affected by valproic acid [PMID 24935251]; volatile organic compound [PMID 32699268]; vorinostat [PMID 27188386].
PRICKLE1 is in a complex with RORA.